Data on one enzyme class from the literature (BRENDA)
Reaction: 1,2,3,5-Tetrahydroxybenzene + 1,2,3-trihydroxybenzene = 1,3,5-trihydroxybenzene + 1,2,3,5-Tetrahydroxybenzene
Reaction and mechanism in Pelobacter acidigallici: 1,2,3,5-tetrahydroxybenzene + 1,2,3-trihydroxybenzene = 1,3,5-trihydroxybenzene + 1,2,3,5-tetrahydroxybenzene (a mechanism is proposed which combines an oxidative hydroxylation with a reductive dehydroxylation via molybdenum cofactor) [Reichenbecher 1996, Reichenbecher 1999]; 1,2,3,5-tetrahydroxybenzene + 1,2,3-trihydroxybenzene = 1,3,5-trihydroxybenzene + 1,2,3,5-tetrahydroxybenzene (transfer of the hydroxy group occurs via 2,4,3,4,5-hexahydroxydiphenyl ether as an intermediate. The 1-OH group of pyrogallol coordinates to the MoVI atom of Moco and is oxidized to the orthoquinone form, while H144 accepts the phenolic proton. the 2-OH group of 1,2,3,5-tetrahydroxybenzene adds to the quinone in a Michael-type reaction, which is assisted by proton transfer from D174. The substrate-cocatalyst adduct is tautomerized with the assistance of Y404 as a proton donor. In the last stage, the paraquinone form of the tetrahydroxybenzene is reduced by Mo(IV)) [Paizs 2007]
Natural substrates and products in Pelobacter acidigallici: 1,2,3,5-tetrahydroxybenzene + pyrogallol -> ? (i.e. 1,2,3-trihydroxybenzene, reaction in fermentative degradation of trihydroxy-derivatives, pathway) [Brune 1992a]; 1,2,3,5-tetrahydroxybenzene + pyrogallol -> ? [Brune 1990]; 1,2,3,5-tetrahydroxybenzene + pyrogallol -> ? (key step in the anaerobic degradation of gallic acid and releated polyphenolic compounds) [Baas 1999, Abt 2002]
Substrates and products in Pelobacter acidigallici: 1,2,3,5-tetrahydroxybenzene + pyrogallol -> phloroglucinol + 1,2,3,5-tetrahydroxybenzene (pyrogallol i.e. 1,2,3-tri-hydroxybenzene; product: phloroglucinol i.e. 1,3,5-tri-hydroxybenzene) [Brune 1992a, Baas 1999, Reichenbecher 1996, Reichenbecher 1999, Abt 2002]; intermolecular transhydroxylation [Brune 1992a]; 1,2,3,5-tetrahydroxybenzene + 1,2,3,5-tetrahydroxybenzene -> phloroglucinol + pentahydroxybenzene (product: tentatively identified) [Brune 1990]; 1,2,3,5-tetrahydroxybenzene + hydroxyhydroquinone -> phloroglucinol + 1,2,4,5-tetrahydroxybenzene (product: tentatively identified) [Brune 1990]; 1,2,3,5-tetrahydroxybenzene + pyrogallol <=> phloroglucinol + 1,2,3,5-tetrahydroxybenzene (pyrogallol i.e. 1,2,3-tri-hydroxybenzene; product: phloroglucinol i.e. 1,3,5-tri-hydroxybenzene) [Brune 1990]; 1,2,3,5-tetrahydroxybenzene + resorcinol -> phloroglucinol + hydroxyhydroquinone [Brune 1990]; hydroxyhydroquinone + hydroxyhydroquinone -> resorcinol + 1,2,4,5-tetrahydroxybenzene (product: tentatively identified) [Brune 1990]; hydroxyhydroquinone + pyrogallol -> resorcinol + 1,2,3,5-tetrahydroxybenzene (hydroxyhydroquinone i.e. 1,2,4-trihydroxybenzene; product: resorcinol i.e. 1,3-benzenediol) [Brune 1990]; dimethyl sulfoxide at unphysiological high concentrations can replace 1,2,3,5-tetrahydroxybenzene with 0.04% efficiency, no transhydroxylation takes place with catechol or phenol + 1,2,3,5-tetrahydroxybenzene, pyrogallol + catechol, resorcinol, hydroquinone or phenol [Brune 1990]; 1,2,3,5-tetrahydroxybenzene, 1,2,4-trihydroxybenzene, effective OH-donors [Brune 1990]; water is not the source of the added hydroxyl groups [Baas 1999, Reichenbecher 1996, Reichenbecher 1999, Abt 2002]; 1,2,3,5-tetrahydroxybenzene + hydroxyhydroquinone -> phloroglucinol + 1,2,4,5-tetrahydroxybenzene [Reichenbecher 1999]; pyrogallol converts to phloroglucinol in the absence of added tetrahydroxybenzene if very little pyrogallol and high amounts of enzyme are present [Reichenbecher 1999]; 1,2,3,5-tetrahydroxybenzene + 1,2,3-trihydroxybenzene -> 1,3,5-trihydroxybenzene + 1,2,3,5-tetrahydroxybenzene (2,4,6,3,4,5-hexahydroxydiphenyl ether and 3,4,5,3,4,5-hexahydroxydiphenyl ether can substitute for the cocatalyst 1,2,3,5-tetrahydroxybenzene in vitro. This indicates that the diphenyl ethers can intrude into the active site and initiate the catalytic cycle) [Paizs 2007]
Cofactors in Pelobacter acidigallici: molybdenum cofactor [Baas 1999, Reichenbecher 1999]; molybdenum cofactor (two molecules of molybdenum cofactor for each heterodimer, molybdenum is bound by a molybdopterin guanine dinucleotide) [Reichenbecher 1996]
Metals and ions in Pelobacter acidigallici: Fe (iron-sulfur cluster) [Baas 1999, Reichenbecher 1996]; Mo (enzyme contains Mo, 0.92 mol moybdenum per mol enzyme) [Reichenbecher 1996]; Fe [Reichenbecher 1999]; Fe (144 Fe atoms in 36 clusters per enzyme) [Abt 2002]; Mo (12 molybdenum atoms per enzyme) [Abt 2002]; Fe (three [4Fe-4S] centers in the beta subunit) [Messerschmidt 2004]; Mo (active Mo-molybdopterin guanidine dinucleotide (MGD)2 site in the alpha-subunit) [Messerschmidt 2004]; Molybdenum (molybdopterin-containing enzyme) [Paizs 2007]
Activators (+) in Pelobacter acidigallici: no activation by reducing agents [Brune 1990]
Inhibitors (-) in Pelobacter acidigallici: oxygen does not inactivate, but the assay requires strict anaerobiosis due to the instability of the substrates and products [Brune 1990]; resorcinol (complete inhibition of the reaction of hydroxyhydroquinone with itself) [Brune 1990]
KM in Pelobacter acidigallici: 0.71 mM for 1,2,3,5-Tetrahydroxybenzene [Brune 1990]
Specific activity in Pelobacter acidigallici: 0.89 µmol/min/mg [Brune 1992a]; 0.23 µmol/min/mg (dimethyl sulfoxide) [Brune 1990]; oxides tested as cosubstrates [Reichenbecher 1999]; 4.6 µmol/min/mg [Abt 2002]
Subunits in Pelobacter acidigallici: heterodimer (alpha,beta, 1 * 99260 + 1 * 31221, calculation from amino acid sequence) [Baas 1999]; heterodimer (alpha,beta, 1 * 100400 + 1 * 31300, mass spectrometry) [Reichenbecher 1996]; dimer [Messerschmidt 2004]
Molecular weight in Pelobacter acidigallici: 31221 Da (alpha,beta, 1 * 99260 + 1 * 31221, calculation from amino acid sequence) [Baas 1999]; 99260 Da (alpha,beta, 1 * 99260 + 1 * 31221, calculation from amino acid sequence) [Baas 1999]; 130500 Da (excluding cofactors, calculation from amino acid sequence) [Baas 1999]; 31300 Da (alpha,beta, 1 * 100400 + 1 * 31300, mass spectrometry) [Reichenbecher 1996]; 100400 Da (alpha,beta, 1 * 100400 + 1 * 31300, mass spectrometry) [Reichenbecher 1996]; 133000 Da (mass spectrometry) [Reichenbecher 1996]; 160000 Da (polar plot of self-rotation function) [Abt 2002]
pH optimum in Pelobacter acidigallici: 7 (assay at) [Brune 1990]
Temperature optimum in Pelobacter acidigallici: 25 °C (assay at) [Brune 1990]
Oxidation stability in Pelobacter acidigallici: oxygen does not inactivate, but the assay requires strict anaerobiosis because of the instability of the substrates and products [Brune 1990]; oxides replace the physiological cosubstrate, p.e. pyridine N-oxide, 2-hydroxypyridine N-oxide, DMSO and tetramethylene sulfoxide [Reichenbecher 1999]
Crystal structure in Pelobacter acidigallici: pyrogallol-phloroglucinol transhydroxylase complex and 1,2,4-trihydroxybenzene pyrogallol-phloroglucinol transhydroxylase complex. Crystal structure of the enzyme in the reduced Mo(IV) state, which is solved by single anomalous diffraction technique [Messerschmidt 2004]
Cloning in Pelobacter acidigallici: expression in Escherichia coli strain BL21 and M15 [Baas 1999]
Substrates and products in Pelobacter massiliensis: 1,2,3,5-tetrahydroxybenzene + 1,2,3,5-tetrahydroxybenzene -> phloroglucinol + pentahydroxybenzene [Brune 1992b]; 1,2,3,5-tetrahydroxybenzene + hydroxyhydroquinone -> phloroglucinol + 1,2,4,5-tetrahydroxybenzene [Brune 1992b]; 1,2,3,5-tetrahydroxybenzene + pyrogallol -> phloroglucinol + 1,2,3,5-tetrahydroxybenzene (pyrogallol i.e. 1,2,3-tri-hydroxybenzene; product: phloroglucinol i.e. 1,3,5-tri-hydroxybenzene) [Brune 1992b]; 1,2,3,5-tetrahydroxybenzene + resorcinol -> phloroglucinol + hydroxyhydroquinone [Brune 1992b]; 1,2,4,5-tetrahydroxybenzene + pyrogallol -> hydroxyhydroquinone + 1,2,3,5-tetrahydroxybenzene [Brune 1992b]; hydroxyhydroquinone + hydroxyhydroquinone <=> resorcinol + 1,2,4,5-tetrahydroxybenzene [Brune 1992b]; hydroxyhydroquinone + pyrogallol -> resorcinol + 1,2,3,5-tetrahydroxybenzene (hydroxyhydroquinone i.e. 1,2,4-trihydroxybenzene) [Brune 1992b]; dimethyl sulfoxide at unphysiological high concentrations can replace 1,2,3,5-tetrahydroxybenzene with 0.04% efficiency, no transhydroxylation takes place with catechol or phenol + 1,2,3,5-tetrahydroxybenzene, pyrogallol + catechol, resorcinol, hydroquinone or phenol [Brune 1992b]; 1,2,4,5-tetrahydroxybenzene: OH-donor, pyrogallol, hydroxyhydroquinone and resorcinol: OH-acceptors [Brune 1992b]; 1,2,3,5-tetrahydroxybenzene, 1,2,4-trihydroxybenzene, effective OH-donors [Brune 1992b]; in the absence of OH-acceptor or at very high donor/acceptor ratio the donors react with themselves and disproportionate to hydroxylated and dehydroxylated products [Brune 1992b]
Specific activity in Pelobacter massiliensis: 0.23 µmol/min/mg (1,2,3,5-tetrahydroxybenzene + resorcinol) [Brune 1992b]; 0.34 µmol/min/mg (1,2,3,5-tetrahydroxybenzene + hydroxyhydroquinone) [Brune 1992b]; 0.4 µmol/min/mg (1,2,4,5-tetrahydroxybenzene) [Brune 1992b]
pH optimum in Pelobacter massiliensis: 7 (assay at) [Brune 1992b]
Temperature optimum in Pelobacter massiliensis: 25 °C (assay at) [Brune 1992b]
Natural substrates and products in Pelobacter acidigallici MaGal 2: 1,2,3,5-tetrahydroxybenzene + pyrogallol -> ? (i.e. 1,2,3-trihydroxybenzene, reaction in fermentative degradation of trihydroxy-derivatives, pathway) [Brune 1992a]; 1,2,3,5-tetrahydroxybenzene + pyrogallol -> ? (key step in the anaerobic degradation of gallic acid and releated polyphenolic compounds) [Abt 2002]
Substrates and products in Pelobacter acidigallici MaGal 2: 1,2,3,5-tetrahydroxybenzene + pyrogallol -> phloroglucinol + 1,2,3,5-tetrahydroxybenzene (pyrogallol i.e. 1,2,3-tri-hydroxybenzene; product: phloroglucinol i.e. 1,3,5-tri-hydroxybenzene) [Brune 1992a, Abt 2002]; intermolecular transhydroxylation [Brune 1992a]; 1,2,3,5-tetrahydroxybenzene + 1,2,3,5-tetrahydroxybenzene -> phloroglucinol + pentahydroxybenzene (product: tentatively identified) [Brune 1990]; 1,2,3,5-tetrahydroxybenzene + pyrogallol <=> phloroglucinol + 1,2,3,5-tetrahydroxybenzene (pyrogallol i.e. 1,2,3-tri-hydroxybenzene; product: phloroglucinol i.e. 1,3,5-tri-hydroxybenzene) [Brune 1990]; hydroxyhydroquinone + pyrogallol -> resorcinol + 1,2,3,5-tetrahydroxybenzene (hydroxyhydroquinone i.e. 1,2,4-trihydroxybenzene; product: resorcinol i.e. 1,3-benzenediol) [Brune 1990]; dimethyl sulfoxide at unphysiological high concentrations can replace 1,2,3,5-tetrahydroxybenzene with 0.04% efficiency, no transhydroxylation takes place with catechol or phenol + 1,2,3,5-tetrahydroxybenzene, pyrogallol + catechol, resorcinol, hydroquinone or phenol [Brune 1990]; 1,2,3,5-tetrahydroxybenzene, 1,2,4-trihydroxybenzene, effective OH-donors [Brune 1990]; water is not the source of the added hydroxyl groups [Abt 2002]

Enzyme: EC 1.97.1.2: pyrogallol hydroxytransferase.
Class: Oxidoreductases > Other oxidoreductases > Sole sub-subclass for oxidoreductases that do not belong in the other subclasses
Synonyms: 1,2,3,5-tetrahydroxybenzene-pyrogallol hydroxyltransferase, 1,2,3,5-tetrahydroxybenzene:pyrogallol transhydroxylase, hydroxyltransferase, 1,2,3,5-tetrahydroxybenzene, pyrogallol hydroxyltransferase, pyrogallol phloroglucinol transhydroxylase, pyrogallol:phloroglucinol hydroxyltransferase, transhydroxylase
KEGG pathways: Aminobenzoate degradation; Microbial metabolism in diverse environments
MetaCyc pathways: gallate degradation III (anaerobic)
Protein in Pelobacter acidigallici: studied in [Brune 1992a, Brune 1990, Reichenbecher 1999, Abt 2002, Paizs 2007]; ATCC 49970 [Baas 1999]; large and small subunit [Reichenbecher 1996]; athL (P80563), bthL (P80564) (athL (P80563): alpha-subunit; bthL (P80564): beta-subunit) [Messerschmidt 2004]
Protein in Pelobacter massiliensis: studied in [Brune 1992b]
Protein in Pelobacter acidigallici MaGal 2: studied in [Brune 1992a, Brune 1990, Abt 2002]

References:
[Brune 1992a] Brune, A.; Schink, B. Phloroglucinol pathway in the strictly anaerobic Pelobacter acidigallici: fermentation of trihydroxybenzenes to acetate via triacetic acid (1992), Arch. Microbiol., 157, 417-424.
[Brune 1990] Brune, A.; Schink, B. Pyrogallol-to-phloroglucinol conversion and other hydroxyl-transfer reactions catalyzed by cell extracts of Pelobacter acidigallici (1990), J. Bacteriol., 172, 1070-1076.
[Brune 1992b] Brune, A.; Schnell, S.; Schink, B. Sequential transhydroxylations converting hydroxyhydroquinone to phloroglucinol in the strictly anaerobic, fermentative bacterium Pelobacter massiliensis (1992), Appl. Environ. Microbiol., 58, 1861-1868.
[Baas 1999] Baas, D.; Retey, J. Cloning, sequencing and heterologous expression of pyrogallol-phloroglucinol transhydroxylase from Pelobacter acidigallici (1999), Eur. J. Biochem., 265, 896-901.
[Reichenbecher 1996] Reichenbecher, W.; Ruediger, A.; Kroneck, P.M.H.; Schink, B. One molecule of molybdopterin guanine dinucleotide is associated with each subunit of the heterodimeric Mo-Fe-S protein transhydroxylase of Pelobacter acidigallici as determined by SDS/PAGE and mass spectrometry (1996), Eur. J. Biochem., 237, 406-413.
[Reichenbecher 1999] Reichenbecher, W.; Schink, B. Towards the reaction mechanism of pyrogallol-phloroglucinol transhydroxylase of Pelobacter acidigallici (1999), Biochim. Biophys. Acta, 1430, 245-253.
[Abt 2002] Abt, D.J.; Einsle, O.; Niessen, H.; Krieger, R.; Messerschmidt, A.; Schink, B.; Kroneck, P.M.H. Crystallization and preliminary x-ray analysis of the molybdenum-dependent pyrogallol-phloroglucinol transhydroxylase of Pelobacter acidigallici (2002), Acta Crystallogr. Sect. D, 58, 343-345.
[Messerschmidt 2004] Messerschmidt, A.; Niessen, H.; Abt, D.; Einsle, O.; Schink, B.; Kroneck, P.M. Crystal structure of pyrogallol-phloroglucinol transhydroxylase, an Mo enzyme capable of intermolecular hydroxyl transfer between phenols (2004), Proc. Natl. Acad. Sci. USA, 101, 11571-11576.
[Paizs 2007] Paizs, C.; Bartlewski-Hof, U.; Retey, J. Investigation of the mechanism of action of pyrogallol-phloroglucinol transhydroxylase by using putative intermediates (2007), Chemistry, 13, 2805-2811.